Downregulation of FTL decreases proliferation of malignant mesothelioma cells by inducing G1 cell cycle arrest
Downregulation of FTL decreases proliferation of malignant mesothelioma cells by inducing G1 cell cycle arrest. Takahiro Kambara, et al. Oncol Lett. 2022 Jun;23(6):174. PMC9019860, F5

Schematic diagram of the effect of FTL on the cell cycle. FTL may have increased proliferative capacity of malignant mesothelioma by suppressing DNA checkpoint associated genes, p21 and p27, inducing activation of CDK2, which inactivated Rb by phosphorylation into pRb and activated E2F to promote the cell cycle. Orange arrows indicate the estimated status of each gene in malignant mesothelioma, blue arrows indicate the activation of the pathway and blue bars indicate suppression of the pathway. FTL, ferritin light chain; E2F, early 2 factor; RB, retinoblastoma protein; p-, phosphorylated.

Automatic matches of the figure's words to Homo sapiens gene names (unchecked): E2F1, E2F2, E2F3, E2F4, E2F5, E2F6, E2F7, E2F8, CDK2, RB1, FTL, CDKN1A, TCEAL1, NSG1, H3P16, IFI27, PSMD9, ZNRD2, DCTN6, TMED7, H3P23
